penicillin K biosynthesis

1 reaction in ModelSEED biochemistry, ordered through shared intermediates.

1. RXN-8809.c (rxn25166): H2O + Octanoyl-CoA + Isopenicillin N <=> CoA + H+ + L-2-Aminoadipate + Penicillin K. EC 2.3.1.164; dG'0 -6.7 +/- 1.5 kcal/mol (dGPredictor)

Classes: Antibiotic Biosynthesis; Secondary Metabolite Biosynthesis

Contained in: superpathway of penicillin, cephalosporin and cephamycin biosynthesis